Category: Hyperlipoproteinemia Type V
Organism: Homo sapiens
Source: DisGeNet, disease

Members (3):
- APOA5, CREB3L3, LPL